A drug

## Properties
* Formula: C21H20FN3O6S
* Exact mass: 461.1057
* Mol weight: 461.47

## Efficacy
* Antibacterial, Nucleic acid biosynthesis inhibitor

## Targets
* DNA gyrase

## Class
* Antibacterial
* DG01550  Quinolone
* DG01549  Fluoroquinolone

This drug is Prulifloxacin (JAN/INN).
KEGG drug D01144
Also called: Sword (TN)

## Classification
* Anatomical Therapeutic Chemical (ATC) classification > J ANTIINFECTIVES FOR SYSTEMIC USE > J01 ANTIBACTERIALS FOR SYSTEMIC USE > J01M QUINOLONE ANTIBACTERIALS > J01MA Fluoroquinolones > J01MA17 Prulifloxacin
* Therapeutic category of drugs in Japan > 6  Agents against pathologic organisms and parasites > 62  Chemotherapeutics > 624  Synthetic antibacterials > 6241  Pyridonecarboxylic acids
* Drug groups > Antibacterial > DG01550  Quinolone > DG01549  Fluoroquinolone
* Drug classes > Antibacterial > DG01549  Fluoroquinolone
* Antimicrobials > Antibacterials > Nucleic acid synthesis inhibitor > Fluoroquinolone
* Antimicrobials abbreviations > Antibacterials > Nucleic acid synthesis inhibitor > Fluoroquinolone
* New drug approvals in Japan [br08318.html] > Drugs with new active ingredients
* New drug approvals in the USA, Europe and Japan [br08328.html] > Approval dates by FDA, EMA and PMDA
* Prodrugs [br08324.html]

## Comment
* Active form of prodrug: Ulifloxacin
* Therapeutic category: 6241
* ATC code: J01MA17
* Product: D01144<JP>

## Cross-references
* CAS: 123447-62-1
* PubChem: 7848207
* LigandBox: D01144
* NIKKAJI: J727.137I
